Phospholipid (cpd11765) in ModelSEED biochemistry

formula C5H5O8PR3, charge -1, mass 227.0; SMILES *OP(=O)([O-])OCC(COC(*)=O)OC(*)=O

KEGG C00865

Consumed in:
- 1,2-Diacyl-sn-glycerol + Phospholipid <=> Triglyceride + Lysophospholipid (rxn06901, EC 2.3.1.158)
- Phospholipid + 1,2-Diacyl-sn-glycerol <=> Triglyceride + Lysophospholipid (rxn39497)